Kinetic measurements of one enzymatic reaction
Homo sapiens: biliverdin reductase (EC 1.3.1.24), BLVRB (P30043). Source: Biliverdin-IX alpha reductase and biliverdin-IX beta reductase from human liver. Purification and characterization (PMID 7929092).
  reverse direction; tissue liver; 37 °C; Km(NADPH) 3.59e-05 M, concentration(unknown compound) 0.0001333 to 0.0002 mg/ml, concentration(Biliverdin) 2e-06 M
  reverse direction; tissue liver; 37 °C; Km(NADPH) 1.31e-05 M, concentration(unknown compound) 0.0001333 to 0.0002 mg/ml, concentration(Biliverdin) 2e-06 M
Homo sapiens: biliverdin reductase (EC 1.3.1.24), BLVRA (P53004). Source: Biliverdin-IX alpha reductase and biliverdin-IX beta reductase from human liver. Purification and characterization (PMID 7929092).
  reverse direction; tissue liver; 37 °C; concentration(NADPH) 0.0001 M, concentration(unknown compound) 0.0001333 to 0.0002 mg/ml, Km(Biliverdin) 1e-06 M, concentration(Biliverdin) 0 to 2e-06 M
  reverse direction; tissue liver; 37 °C; concentration(NADPH) 0.0001 M, Km(Biliverdin) 8e-07 M, concentration(unknown compound) 0.0001333 to 0.0002 mg/ml, concentration(Biliverdin) 0 to 2e-06 M
  reverse direction; tissue liver; 37 °C; concentration(Biliverdin) 2e-06 M, concentration(unknown compound) 0.0001333 to 0.0002 mg/ml, Km(NADPH) 1.09e-05 M
  reverse direction; tissue liver; 37 °C; concentration(Biliverdin) 2e-06 M, Km(NADPH) 3.41e-05 M, concentration(unknown compound) 0.0001333 to 0.0002 mg/ml
Rattus norvegicus: biliverdin reductase (EC 1.3.1.24), Blvra (P46844). Source: Crystal structure of rat biliverdin reductase (PMID 11224565).
  reverse direction; tissue liver; rate law Michaelis-Menten; recombinant; pH 8.7, 25 °C; concentration(Biliverdin) 5e-06 M, Km(NADPH) 2.6e-06 M, Vmax 4.667e-05 mol s^-1 g^-1
  reverse direction; tissue liver; Vmax 1.683e-05 mol s^-1 g^-1, Km(NADPH) 0.0012 M, concentration(Biliverdin) 5e-06 M
  reverse direction; tissue liver; concentration(Biliverdin) 5e-06 M, Vmax 2e-06 mol s^-1 g^-1, Km(NADPH) 0.0015 M
  reverse direction; tissue liver; concentration(Biliverdin) 5e-06 M, Km(NADPH) 6.7e-06 M, Vmax 2.833e-06 mol s^-1 g^-1
  reverse direction; tissue liver; concentration(Biliverdin) 5e-06 M, specific enz. activity 3.867e-05 mol s^-1 g^-1, concentration(NADPH) 0.0001 M
  reverse direction; tissue liver; specific enz. activity 4.667e-05 mol s^-1 g^-1, concentration(NADPH) 0.0001 M, concentration(Biliverdin) 5e-06 M
  reverse direction; tissue liver; concentration(Biliverdin) 5e-06 M, specific enz. activity 4.667e-05 mol s^-1 g^-1, concentration(NADPH) 0.0001 M
Rattus norvegicus: biliverdin reductase (EC 1.3.1.24), Blvra (P46844). Source: Purification and characterization of biliverdin reductase from rat liver (PMID 7217067).
  reverse direction; tissue liver; rate law Michaelis-Menten; pH 8.7, 25 °C; concentration(Biliverdin) 0 to 5e-06 M, concentration(unknown compound) 0.00015 to 0.0002 mg/ml, Km(Biliverdin) 3e-06 M, concentration(NADPH) 0.0001 M, Vmax 4.987e-05 to 5.9e-05 mol s^-1 g^-1
  reverse direction; tissue liver; rate law Michaelis-Menten; pH 8.7, 25 °C; concentration(Biliverdin) 5e-06 M, Vmax 4.987e-05 to 5.9e-05 mol s^-1 g^-1, Km(NADPH) 3e-06 M, concentration(NADPH) 0 to 0.01 M, concentration(unknown compound) 0.00015 to 0.0002 mg/ml
Salmo salar: biliverdin reductase (EC 1.3.1.24).
  reverse direction; rate law Michaelis-Menten; pH 7, 37 °C; concentration(unknown compound) 0.075 mg/ml, concentration(NADPH) 5e-06 to 0.0001 M, Km(NADPH) 5e-06 M, concentration(Biliverdin) 1e-05 M
  reverse direction; rate law Michaelis-Menten; pH 7, 37 °C; concentration(Biliverdin) 2e-07 to 1.2e-06 M, Km(Biliverdin) 6e-07 M, concentration(unknown compound) 0.075 mg/ml, concentration(NADPH) 5e-05 M

Reaction: NADP+ + Bilirubin <-> H+ + NADPH + Biliverdin (SABIO-RK)